Reaction: 2-(2-(S)-hydroxypropylthio)ethanesulfonate dehydrogenase
KEGG reaction R05690

Equation
(S)-2-Hydroxypropyl-CoM + NAD+ <=> 2-Oxopropyl-CoM + NADH + H+

Compounds
* NAD+ (C00003, C21H28N7O14P2)
* NADH (C00004, C21H29N7O14P2)
* H+ (C00080, H)
* 2-Oxopropyl-CoM (C11497, C5H10O4S2)
* (S)-2-Hydroxypropyl-CoM (C11498, C5H12O4S2)

Substrate-product pairs
* NAD+ / NADH (RC00001)
* 2-Oxopropyl-CoM / (S)-2-Hydroxypropyl-CoM (RC00117)

Enzymes
* 2-(S)-hydroxypropyl-CoM dehydrogenase (EC 1.1.1.269)

Cross-references
* RHEA: 21055
